# (4aR,10bS)-Noroxomaritidine <=> Elwesine
KEGG reaction R11756

## Equation
(4aR,10bS)-Noroxomaritidine <=> Elwesine

## Compounds
* (4aR,10bS)-Noroxomaritidine (C21406, C16H17NO3)
* Elwesine (C21637, C16H21NO3)

## Pathways
* Isoquinoline alkaloid biosynthesis (map00950)

## Comment
* unclear reaction
